A biochemical reaction

Equation
Kanosamine 6-phosphate + 2-Oxoglutarate <=> 3-Dehydro-D-glucose 6-phosphate + L-Glutamate

Compounds
  L-Glutamate (C00025, C5H9NO4)
  2-Oxoglutarate (C00026, C5H6O5)
  Kanosamine 6-phosphate (C12213, C6H14NO8P)
  3-Dehydro-D-glucose 6-phosphate (C20668, C6H11O9P)

Substrate-product pairs
  L-Glutamate / 2-Oxoglutarate (RC00006)
  Kanosamine 6-phosphate / 3-Dehydro-D-glucose 6-phosphate (RC00781)

Pathways
  Biosynthesis of various antibiotics (map00998)
  Metabolic pathways (map01100)
  Biosynthesis of secondary metabolites (map01110)

Modules
  Kanosamine biosynthesis, glucose-6P => kanosamine (M00877)

The reaction described above: kanosamine-6-phosphate:2-oxoglutarate aminotransferase
KEGG reaction R10698

Enzymes
  3-dehydro-glucose-6-phosphate---glutamate transaminase (EC 2.6.1.104)

Orthologs
  3-dehydro-glucose-6-phosphate---glutamate transaminase (ntdA, K18653)

Cross-references
  RHEA: 37554
